Caption: The C3cycle. The carboxylation reaction catalyzed by Rubisco fixes CO2 into the acceptor molecule RuBP, forming 3-PGA. The reductive phase of the cycle follows with two reactions catalyzed by 3-PGA kinase (PGK) and GAPDH, producing G-3-P. The G-3-P enters the regenerative phase catalyzed by aldolase (Ald) and either FBPase or SBPase, producing Fru-6-P (F-6-P) and sedoheptulose-7-P (S-7-P). Fru-6-P and sedoheptulose-7-P are then utilized in reactions catalyzed by TK, R-5-P isomerase (RPI), and ribulose-5-P (Ru-5-P) epimerase (RPE), producing Ru-5-P. The final step converts Ru-5-P to RuBP, catalyzed by PRK. The oxygenation reaction of Rubisco fixes O2 into the acceptor molecule RuBP, forming PGA and 2-phosphoglycolate (2PG), and the process of photorespiration (shown in red) releases CO2 and PGA. The five export points from the pathway are shown with blue arrows.
Paper: Increasing Photosynthetic Carbon Assimilation in C3 Plants to Improve Crop Yield: Current and Future Strategies. Christine A. Raines. Plant Physiol. 2011 Jan;155(1):36-42. PMC3075778, F1
Pathway figure: The C3cycle
